MNXR105840: Y+LAT2 Utilized transport

Reaction: Na(+) [side 1] + L-serine [side 1] + L-ornithine [side 2] = Na(+) [side 2] + L-serine [side 2] + L-ornithine [side 1]
Mass and charge balanced. Transport between compartments.
Compounds:
- Na(+) (MNXM27; chebi:29101), Na, charge 1, SMILES [Na+]
- L-serine (MNXM737787; chebi:33384), C3H7NO3, charge 0, SMILES [NH3+][C@@H](CO)C(=O)[O-]
- L-ornithine (MNXM741175; chebi:46911), C5H13N2O2, charge 1, SMILES [NH3+]CCC[C@H]([NH3+])C(=O)[O-]

The same reaction in each source database:
- BiGG r1929 (Y+LAT2 Utilized transport): Sodium [cytosol] + L-Serine [cytosol] + Ornithine [extracellular] = Ornithine [cytosol] + Sodium [extracellular] + L-Serine [extracellular]
- VMH r1929: Sodium [extracellular] + Ornithine [cytosol] + L-serine [extracellular] => Sodium [cytosol] + L-serine [cytosol] + Ornithine [extracellular]
